Reaction: (2E)-2-hydroxypenta-2,4-dienoate + CO2 = H(+) + 4-oxalocrotonate
Mass and charge balanced.
Compounds:
- (2E)-2-hydroxypenta-2,4-dienoate (MNXM1107795; chebi:60886), C5H5O3, charge -1, SMILES C=C/C=C(/O)C(=O)[O-]
- CO2 (MNXM13; chebi:16526), CO2, charge 0, SMILES O=C=O
- H(+) (MNXM1; mnx:PROTON), H, charge 1, SMILES [H+]
- 4-oxalocrotonate (MNXM738769; metacycM:CPD-13337), C6H4O5, charge -2, SMILES O=C([O-])/C=C/CC(=O)C(=O)[O-]

The same reaction in each source database:
- ModelSEED: H+ + 4-Oxalocrotonate = CO2 + Oxopent-4-enoate

Names: 4-Oxalocrotonate carboxy-lyase; R02602; 2-oxo-3-hexenedioate decarboxylase
EC numbers: 4.1.1.77 (2-oxo-3-hexenedioate decarboxylase)
Source identifiers: ModelSEED rxn01894
MetaNetX MNXR152697
